Relations of Homo sapiens 3-hydroxy-cis,cis-muconate(2-) in HumanCyc, through Pathway Commons
Pathway Commons derived these pairs by rule from the database's reactions. Any PMIDs belong to those reactions, and may not test the pair.

3-hydroxy-cis,cis-muconate(2-) is used to produce maleylacetate.